Mitochondrial FAD-linked sulfhydryl oxidase ERV1 (ERV1, YGR029W, UniProt P27882); also called 14 kDa regulatory protein, Essential for respiration and vegetative growth protein 1

Organism: Saccharomyces cerevisiae S288C
EC: 1.8.3.2
Location: Mitochondrion intermembrane space
General function: Involved in thiol oxidase activity
Specific function: FAD-dependent sulfhydryl oxidase that catalyzes disulfide bond formation. Required for the import and folding of small cysteine-containing proteins in the mitochondrial intermembrane space (IMS). Forms a redox cycle with MIA40 that involves a disulfide relay system. Important for maintaining the cysteine residues in MIA40 in an oxidized state. Reduced ERV1 is reoxidized by cytochrome c. Required for the maturation of cytoplasmic, but not of mitochondrial Fe/S proteins

Metabolites:
Hydrogen peroxide; oxygen

Gene Ontology:
Function: oxidoreductase activity; oxidoreductase activity, acting on a sulfur group of donors; oxidoreductase activity, acting on a sulfur group of donors, oxygen as acceptor; thiol oxidase activity; catalytic activity
Process: oxidation reduction; metabolic process

References:
PMID 1552903, PMID 8226973, PMID 9290212, PMID 9169869, PMID 8972573, PMID 10899311, PMID 12654008, PMID 11493598, PMID 14576278, PMID 15989955, PMID 16181637, PMID 16185707